MNXR155002: Excretion of 3-Hydroxy Trans7,10-Hexadecadienoyl Carnitine

Reaction: 3-Hydroxy Trans7,10-Hexadecadienoyl Carnitine [side 1] = 3-Hydroxy Trans7,10-Hexadecadienoyl Carnitine [side 2]
Mass and charge balanced. Transport between compartments.
Compounds:
- 3-Hydroxy Trans7,10-Hexadecadienoyl Carnitine (MNXM1091938; biggM:3thexddcoacrn)

The same reaction in each source database:
- BiGG C162OHe (Excretion of 3-Hydroxy Trans7,10-Hexadecadienoyl Carnitine): 3-Hydroxy Trans7,10-Hexadecadienoyl Carnitine [extracellular] = 3-Hydroxy Trans7,10-Hexadecadienoyl Carnitine [cytosol]
- BiGG EX_3thexddcoacrn_e (Exchange of 3-Hydroxy Trans7, 10-Hexadecadienoyl Carnitine): 3-Hydroxy Trans7,10-Hexadecadienoyl Carnitine [model boundary] = 3-Hydroxy Trans7,10-Hexadecadienoyl Carnitine [extracellular]
